Reaction: dGTP:cytidine 5'-phosphotransferase
KEGG reaction R02091

## Equation
dGTP + Cytidine <=> dGDP + CMP

## Substrate-product pairs
- dGTP / dGDP (RC00002)
- CMP / Cytidine (RC00017)

## Pathways
- Pyrimidine metabolism (map00240)
- Metabolic pathways (map01100)

## Orthologs
- uridine kinase (udk, UCK, K00876): human UCKL1, UCK2, UCK1; budding yeast DAS2, URK1; Arabidopsis AT1G26190, UKL3, AT1G73980, UKL2, UKL5, UKL4, UK/UPRT1; E. coli udk
